Beta-elemene enhances the efficacy of PD-L1 inhibitor in lung cancer by reprogramming tumor-associated macrophages to M1 phenotype via suppressing FLT1/PI3K/AKT signaling
β-elemene enhances the efficacy of PD-L1 inhibitor in lung cancer by reprogramming tumor-associated macrophages to M1 phenotype via suppressing FLT1/PI3K/AKT signaling. Jianmin Wang, et al. Cancer Immunol Immunother. 2026 Jul;75(7). PMC13323480, F6

Schematic diagram showing how β-elemene enhances the antitumor effect of PD-L1 antibody by targeting the FLT1/PI3K/AKT pathway to reprogram TAMs
